marneral biosynthesis

2 reactions in ModelSEED biochemistry, ordered through shared intermediates.

1. (3S)-2,3-epoxy-2,3-dihydrosqualene mutase (cyclizing, marneral-forming) (rxn16751): Squalene 2,3-oxide => Marneral. EC 5.4.99.53
2. unnamed reaction (rxn47408): O2 + Reduced flavin + Marneral <=> H2O + H+ + Flavin + 23-hydroxymarneral

Classes: Triterpenoid Biosynthesis; Terpenoid Biosynthesis; Secondary Metabolite Biosynthesis